Relations of Saccharomyces cerevisiae Phosphopantetheine in KEGG, through Pathway Commons
The pairs below are inferred automatically from reactions and complexes. Any citations are for those, not for the pair itself.

Phosphopantetheine is produced from pantetheine.